Cyanoamino acid metabolism in an unnamed organism
Subsystem of hp26695 (BioModels MODEL2404260001), a genome-scale metabolic model of an unnamed organism. It holds 4 reactions and 3 genes.
The model assigns no subsystems; reactions are grouped by the KEGG pathway of their KEGG reaction, so a group may be only a fragment of its pathway.

1. Glycine hydroxymethyltransferase, reversible, EC 2.1.2.1
   L-Serine + 5,6,7,8-Tetrahydrofolate ⇌ 5,10-Methylenetetrahydrofolate + Glycine + H2O  (cytosol)
   Genes: glyA

2. FORAMD, EC 3.5.1.49
   Formamide + H2O → Formate + Ammonium  (cytosol)
   Genes: amiF

3. L-asparaginase, EC 3.5.1.1, 3.5.1.38
   L-Asparagine + H2O → L-Aspartate + Ammonium  (cytosol)
   Genes: ansA

4. Asparagine synthetase, EC 6.3.1.1, 6.3.5.4
   L-Aspartate + ATP C10H12N5O13P3 + Ammonium → AMP + L-Asparagine + 2 H+ + Diphosphate  (cytosol)